Pathway figure: Protective role of the AMPK pathway in aging and AD pathogenesis
Paper: Functional analyses of major cancer-related signaling pathways in Alzheimer’s disease etiology. Jianping Guo, et al. Biochim Biophys Acta. ;1868(2):341-358. PMC5675793, F7

Caption: The protective role of the AMPK pathway in aging and AD pathogenesis. Where indicated, red arrow indicates positive regulation and black line suggests negative regulation.
